Organism: Acinetobacter calcoaceticus subsp. anitratus

Sub-pathway: isocitrate from oxaloacetate
Step 1 of 2: Citrate synthase, gene gltA, UniProt P20902, EC 2.3.3.16
  oxaloacetate + acetyl-CoA + H2O = citrate + CoA + H(+) [RHEA:16845]

Pathway: tricarboxylic acid cycle (carbohydrate metabolism) in Acinetobacter calcoaceticus subsp. anitratus.
